RhoA signaling pathway
Signed pathway graph from NCI-PID. Organism: Homo sapiens.
Genes (26): ACTA1, ATF2, CCN1, CDC42, CDKN1B, CFL1, CIT, F2RL2, FOS, JUN, MAL, MAP2K4, MAPK12, MAPK8, MRTFA, MYL2, PKN1, PKN2, PLD2, PTEN, SH3GL2, SLC9A1, SLC9A3, SRF, TLN1, VCL

RhoA/GTP activates or gives rise to (+) ROCK1-ROCK2; Dia; CIT; CDKN1B; PKN; Citron; PKN2; PLD2
RhoA/GTP promotes (+) positive regulation of NF-kappaB transcription factor activity (process)
PKN2 promotes (+) actin cytoskeleton organization (process)
Citron activates or gives rise to (+) MYL2
PKN activates or gives rise to (+) MKK3-MKK6-active
CDKN1B promotes (+) degradation (process)
CIT promotes (+) Golgi organization (process)
Dia promotes (+) stress fiber formation (process)
ROCK1-ROCK2 activates or gives rise to (+) myosin II complex; myosin phosphatase complex; LIMK1-LIMK2; SLC9A1; MAP2K4; SLC9A3; SH3GL2; ERM family; PTEN; PI5K Type 1 family
PI5K Type 1 family activates or gives rise to (+) PI-4-5-P2
ERM family promotes (+) focal adhesion formation (process)
MAP2K4 activates or gives rise to (+) MAPK8
MAPK8 activates or gives rise to (+) JUN; ATF2
SLC9A1 promotes (+) cell adhesion mediated by integrin (process)
LIMK1-LIMK2 activates or gives rise to (+) CFL1
CFL1 suppresses (-) actin filament depolymerization (process)
myosin phosphatase complex activates or gives rise to (+) myosin II complex; myosin phosphatase complex
myosin II complex activates or gives rise to (+) myosin II complex
myosin II complex promotes (+) stress fiber formation (process)
MKL1 is released or formed from Dia, CFL1, Actin/MAL
MAL(dimer) is a complex of MKL1
ACTA1 is released or formed from Actin/MAL
F2RL2 is released or formed from ROCK1-ROCK2, PKC zeta/Par3/Par6/CDC42/GTP
PKC zeta/Par6/CDC42/GTP is a complex of PKC zeta/Par3/Par6/CDC42/GTP
MKK3-MKK6 activates or gives rise to (+) MKK3-MKK6-active
MKK3-MKK6-active activates or gives rise to (+) MAPK12
MAPK12 activates or gives rise to (+) ATF2
PI-4-P activates or gives rise to (+) PI-4-5-P2
SRF(dimer)/MAL(dimer) is a complex of MAL(dimer), SRF(dimer)
SRF(dimer)/MAL(dimer) activates transcription of (+) VCL; FOS; SRF; CYR61
Vinculin/Talin is a complex of PI-4-5-P2, TLN1, VCL
Vinculin/Talin promotes (+) focal adhesion formation (process)
ATF2/JUN is a complex of ATF2, JUN
ATF2/JUN activates transcription of (+) JUN